1,3-dichloro-2-propanol
Mus musculus, Comparative Toxicogenomics Database, MeSH C033489

1,3-dichloro-2-propanol results in increased expression of protein:
- Bax, Cycs, Nos2, Ptgs2 (PMID 29248572)
- Cd36, Fasn, Hmgcr, Srebf1 (PMID 24333398)
- Cnot2, Gpt, Srebf2 (PMID 30092300)
- Acsl4 (PMID 35870111)

1,3-dichloro-2-propanol results in decreased expression of protein:
- Fth1, Gpx4, Hmox1, Slc40a1, Slc7a11 (PMID 35870111)
- Bmal1, Clock, Nr1d1 (PMID 36805544)
- Bcl2 (PMID 29248572)
- Ppara (PMID 24333398)
- Stk11 (PMID 30092300)

1,3-dichloro-2-propanol results in decreased phosphorylation of protein:
- Acaca, Creb1 (PMID 30092300)
- Mapk1, Mapk3 (PMID 29248572)

1,3-dichloro-2-propanol results in increased expression of mRNA:
- Hmgcr, Srebf1, Srebf2 (PMID 30092300)

1,3-dichloro-2-propanol results in increased secretion of protein:
- Il1b, Il6, Tnf (PMID 29248572)

1,3-dichloro-2-propanol results in increased cleavage of protein:
- Casp3, Parp1 (PMID 29248572)

1,3-dichloro-2-propanol results in increased phosphorylation of protein:
- Mapk8, Mapk9 (PMID 29248572)

Interactions in context:
- epigallocatechin gallate inhibits the reaction [1,3-dichloro-2-propanol results in decreased phosphorylation of ACACA protein] (PMID 30092300)
- Acetylcysteine inhibits the reaction [1,3-dichloro-2-propanol results in increased expression of BAX protein] (PMID 29248572)
- Acetylcysteine inhibits the reaction [1,3-dichloro-2-propanol results in decreased expression of BCL2 protein] (PMID 29248572)
- Acetylcysteine inhibits the reaction [1,3-dichloro-2-propanol results in increased cleavage of CASP3 protein] (PMID 29248572)
- epigallocatechin gallate inhibits the reaction [1,3-dichloro-2-propanol results in increased expression of CNOT2 protein] (PMID 30092300)
- epigallocatechin gallate inhibits the reaction [1,3-dichloro-2-propanol results in decreased phosphorylation of CREB1 protein] (PMID 30092300)
- Acetylcysteine inhibits the reaction [1,3-dichloro-2-propanol results in increased expression of CYCS protein] (PMID 29248572)
- epigallocatechin gallate inhibits the reaction [1,3-dichloro-2-propanol results in increased expression of GPT protein] (PMID 30092300)
- epigallocatechin gallate inhibits the reaction [1,3-dichloro-2-propanol results in increased expression of HMGCR mRNA] (PMID 30092300)
- epigallocatechin gallate inhibits the reaction [1,3-dichloro-2-propanol results in increased expression of HMGCR protein] (PMID 30092300)
- Acetylcysteine inhibits the reaction [1,3-dichloro-2-propanol results in decreased phosphorylation of MAPK1 protein] (PMID 29248572)
- Acetylcysteine inhibits the reaction [1,3-dichloro-2-propanol results in decreased phosphorylation of MAPK3 protein] (PMID 29248572)
- Acetylcysteine inhibits the reaction [1,3-dichloro-2-propanol results in increased phosphorylation of MAPK8 protein] (PMID 29248572)
- Acetylcysteine inhibits the reaction [1,3-dichloro-2-propanol results in increased phosphorylation of MAPK9 protein] (PMID 29248572)
- 1,3-dichloro-2-propanol results in increased expression of and results in increased phosphorylation of MLKL protein (PMID 36000575)
- pyrrolidine dithiocarbamic acid inhibits the reaction [1,3-dichloro-2-propanol results in increased expression of NOS2 protein] (PMID 29248572)
- Acetylcysteine inhibits the reaction [1,3-dichloro-2-propanol results in increased cleavage of PARP1 protein] (PMID 29248572)
- 1,3-dichloro-2-propanol results in decreased expression of and results in decreased localization of PNPLA2 protein (PMID 36805544)
- Acetylcysteine inhibits the reaction [1,3-dichloro-2-propanol results in increased expression of PTGS2 protein] (PMID 29248572)
- pyrrolidine dithiocarbamic acid inhibits the reaction [1,3-dichloro-2-propanol results in increased expression of PTGS2 protein] (PMID 29248572)
- 1,3-dichloro-2-propanol results in increased expression of and results in increased phosphorylation of RIPK3 protein (PMID 36000575)
- epigallocatechin gallate inhibits the reaction [1,3-dichloro-2-propanol results in increased expression of SREBF1 mRNA] (PMID 30092300)
- epigallocatechin gallate inhibits the reaction [1,3-dichloro-2-propanol results in increased expression of SREBF1 protein] (PMID 30092300)
- epigallocatechin gallate inhibits the reaction [1,3-dichloro-2-propanol results in increased expression of SREBF2 mRNA] (PMID 30092300)
- epigallocatechin gallate inhibits the reaction [1,3-dichloro-2-propanol results in increased expression of SREBF2 protein] (PMID 30092300)
- epigallocatechin gallate inhibits the reaction [1,3-dichloro-2-propanol results in decreased expression of STK11 protein] (PMID 30092300)

Effects on cell and tissue processes:
- 1,3-dichloro-2-propanol affects cholesterol homeostasis, in Serum (PMID 24333398)
- 1,3-dichloro-2-propanol affects cholesterol homeostasis, in Liver (PMID 24333398)
- 1,3-dichloro-2-propanol affects cholesterol metabolic process, in Serum (PMID 30092300)
- 1,3-dichloro-2-propanol affects cholesterol metabolic process, in Liver (PMID 30092300)
- [1,3-dichloro-2-propanol affects cholesterol metabolic process] which results in decreased abundance of Cholesterol, HDL, in Serum (PMID 30092300)
- [1,3-dichloro-2-propanol affects cholesterol metabolic process] which results in increased abundance of Cholesterol, in Serum (PMID 30092300)
- [1,3-dichloro-2-propanol affects cholesterol metabolic process] which results in increased abundance of Cholesterol, in Liver (PMID 30092300)
- [1,3-dichloro-2-propanol affects cholesterol metabolic process] which results in increased abundance of Cholesterol, LDL, in Serum (PMID 30092300)
- epigallocatechin gallate inhibits the reaction [[1,3-dichloro-2-propanol affects cholesterol metabolic process] which results in decreased abundance of Cholesterol, HDL], in Serum (PMID 30092300)
- epigallocatechin gallate inhibits the reaction [[1,3-dichloro-2-propanol affects cholesterol metabolic process] which results in increased abundance of Cholesterol], in Serum (PMID 30092300)
- epigallocatechin gallate inhibits the reaction [[1,3-dichloro-2-propanol affects cholesterol metabolic process] which results in increased abundance of Cholesterol], in Liver (PMID 30092300)
- epigallocatechin gallate inhibits the reaction [[1,3-dichloro-2-propanol affects cholesterol metabolic process] which results in increased abundance of Cholesterol, LDL], in Serum (PMID 30092300)
- 1,3-dichloro-2-propanol results in increased glutathione metabolic process, in Microglia, Cell Line, Transformed (PMID 29248572)
- 1,3-dichloro-2-propanol results in increased glutathione metabolic process, in Liver (PMID 35870111)
- [1,3-dichloro-2-propanol results in increased glutathione metabolic process] which results in decreased abundance of Glutathione, in Microglia, Cell Line, Transformed (PMID 29248572)
- [1,3-dichloro-2-propanol results in increased glutathione metabolic process] which results in decreased abundance of Glutathione, in Liver (PMID 35870111)
- 1,3-dichloro-2-propanol results in decreased iron ion homeostasis, in Liver (PMID 35870111)
- [1,3-dichloro-2-propanol results in decreased iron ion homeostasis] which results in increased abundance of Iron, in Liver (PMID 35870111)
- 1,3-dichloro-2-propanol results in increased lipid oxidation, in Liver (PMID 35870111)
- [1,3-dichloro-2-propanol results in increased lipid oxidation] which results in increased abundance of Malondialdehyde, in Liver (PMID 35870111)
- 1,3-dichloro-2-propanol results in increased negative regulation of cell population proliferation, in Microglia, Cell Line, Transformed (PMID 29248572)
- 1,3-dichloro-2-propanol results in increased negative regulation of protein import into nucleus, in Liver (PMID 35870111)
- [1,3-dichloro-2-propanol results in increased negative regulation of protein import into nucleus] which affects the localization of and results in decreased activity of NFE2L2 protein, in Liver (PMID 35870111)
- 1,3-dichloro-2-propanol results in increased positive regulation of apoptotic process, in Microglia, Cell Line, Transformed (PMID 29248572)
- Acetylcysteine inhibits the reaction [1,3-dichloro-2-propanol results in increased positive regulation of apoptotic process], in Microglia, Cell Line, Transformed (PMID 29248572)
- 1,3-dichloro-2-propanol results in increased positive regulation of ferroptosis, in Liver (PMID 35870111)
- 1,3-dichloro-2-propanol results in increased positive regulation of I-kappaB phosphorylation, in Microglia, Cell Line, Transformed (PMID 29248572)
- Acetylcysteine inhibits the reaction [1,3-dichloro-2-propanol results in increased positive regulation of I-kappaB phosphorylation], in Microglia, Cell Line, Transformed (PMID 29248572)
- 1,3-dichloro-2-propanol results in increased positive regulation of inflammatory response, in Microglia, Cell Line, Transformed (PMID 29248572)
- Acetylcysteine inhibits the reaction [1,3-dichloro-2-propanol results in increased positive regulation of inflammatory response], in Microglia, Cell Line, Transformed (PMID 29248572)
- 1,3-dichloro-2-propanol results in decreased positive regulation of mitochondrial membrane potential, in Microglia, Cell Line, Transformed (PMID 29248572)
- [1,3-dichloro-2-propanol results in increased positive regulation of protein import into nucleus] which results in increased positive regulation of NF-kappaB transcription factor activity, in Microglia, Cell Line, Transformed (PMID 29248572)
- Acetylcysteine inhibits the reaction [[1,3-dichloro-2-propanol results in increased positive regulation of protein import into nucleus] which results in increased positive regulation of NF-kappaB transcription factor activity], in Microglia, Cell Line, Transformed (PMID 29248572)
- pyrrolidine dithiocarbamic acid inhibits the reaction [[1,3-dichloro-2-propanol results in increased positive regulation of protein import into nucleus] which results in increased positive regulation of NF-kappaB transcription factor activity], in Microglia, Cell Line, Transformed (PMID 29248572)
- 1,3-dichloro-2-propanol results in increased positive regulation of nitric oxide biosynthetic process, in Microglia, Cell Line, Transformed (PMID 29248572)
- pyrrolidine dithiocarbamic acid inhibits the reaction [1,3-dichloro-2-propanol results in increased positive regulation of nitric oxide biosynthetic process], in Microglia, Cell Line, Transformed (PMID 29248572)
- 1,3-dichloro-2-propanol results in increased positive regulation of p38MAPK cascade, in Microglia, Cell Line, Transformed (PMID 29248572)
- 1,3-dichloro-2-propanol results in increased positive regulation of protein import into nucleus, in Microglia, Cell Line, Transformed (PMID 29248572)
- Acetylcysteine inhibits the reaction [1,3-dichloro-2-propanol results in increased positive regulation of protein import into nucleus], in Microglia, Cell Line, Transformed (PMID 29248572)
- pyrrolidine dithiocarbamic acid inhibits the reaction [1,3-dichloro-2-propanol results in increased positive regulation of protein import into nucleus], in Microglia, Cell Line, Transformed (PMID 29248572)
- 1,3-dichloro-2-propanol results in increased positive regulation of reactive oxygen species biosynthetic process, in Microglia, Cell Line, Transformed (PMID 29248572)
- 1,3-dichloro-2-propanol affects regulation of cAMP-dependent protein kinase activity (PMID 24333398)
- 1,3-dichloro-2-propanol affects regulation of signal transduction (PMID 24333398)
- 1,3-dichloro-2-propanol affects triglyceride homeostasis, in Serum (PMID 24333398)
- 1,3-dichloro-2-propanol affects triglyceride homeostasis, in Liver (PMID 24333398)
- 1,3-dichloro-2-propanol affects triglyceride metabolic process, in Serum (PMID 30092300)
- 1,3-dichloro-2-propanol affects triglyceride metabolic process, in Liver (PMID 30092300)
- [1,3-dichloro-2-propanol affects triglyceride metabolic process] which results in increased abundance of Triglycerides, in Serum (PMID 30092300)
- [1,3-dichloro-2-propanol affects triglyceride metabolic process] which results in increased abundance of Triglycerides, in Liver (PMID 30092300)
- epigallocatechin gallate inhibits the reaction [[1,3-dichloro-2-propanol affects triglyceride metabolic process] which results in increased abundance of Triglycerides], in Serum (PMID 30092300)
- epigallocatechin gallate inhibits the reaction [[1,3-dichloro-2-propanol affects triglyceride metabolic process] which results in increased abundance of Triglycerides], in Liver (PMID 30092300)
